MNXR104626: Succinate transport mitochondrial

Reaction: succinate (MNXM25) [side 1] + phosphate (MNXM9) [side 2] = succinate (MNXM25) [side 2] + phosphate (MNXM9) [side 1]
Mass and charge balanced. Transport between compartments.
Compounds:
- succinate (MNXM25; chebi:30031), C4H4O4, charge -2, SMILES O=C([O-])CCC(=O)[O-]
- phosphate (MNXM9; chebi:43474), HO4P, charge -2, SMILES [H]OP(=O)([O-])[O-]

The same reaction in each source database:
- BiGG SUCCtm (Succinate transport mitochondrial): Phosphate [cytosol] + Succinate [mitochondrion] = Succinate [cytosol] + Phosphate [mitochondrion]
- Rhea 71627: succinate(out) + phosphate(in) = succinate(in) + phosphate(out)
- ModelSEED rxn09713 (Mitochondrial dicarboxylate transporter; DIC1_3; dicarboxylate transporter; succinate transport): Phosphate [outside] + Succinate [inside] = Phosphate [inside] + Succinate [outside]
- VMH SUCCt2m: hydrogenphosphate [mitochondrion] + Succinate [cytosol] => hydrogenphosphate [cytosol] + Succinate [mitochondrion]
